Organism: Mus musculus
Source: CellChatDB v2

Ligand -> receptor pairs (+ joins subunits):
1. Dhh -> Ptch1+Smo (secreted signaling; KEGG: mmu04340; PMID 25701396)
2. Ihh -> Ptch1+Smo (secreted signaling; KEGG: mmu04340; PMID 25701396)
3. Shh -> Ptch1+Smo (secreted signaling; KEGG: mmu04340; PMID 25701396)
4. Dhh -> Ptch2+Smo (secreted signaling; KEGG: mmu04340; PMID 25701396)
5. Ihh -> Ptch2+Smo (secreted signaling; KEGG: mmu04340; PMID 25701396)
6. Shh -> Ptch2+Smo (secreted signaling; KEGG: mmu04340; PMID 25701396)

Co-stimulatory receptors: Boc, Cdon, Gas1, Lrp2
Co-inhibitory receptors: Hhip
Ligand-side genes: Dhh (Desert hedgehog protein); Ihh (Indian hedgehog protein); Shh (Sonic hedgehog protein)
Receptor genes: Ptch1 (Protein patched homolog 1); Ptch2 (Protein patched homolog 2); Smo (Protein smoothened)

Signalling family: HH signalling